# histidine ammonia-lyase
KEGG ortholog K01745
Symbol: hutH, HAL
EC: 4.3.1.3

[Reactions catalysed]
L-Histidine <=> Urocanate + Ammonia (R01168)

[Pathways]
Histidine metabolism (map00340)
Metabolic pathways (map01100)
Cornified envelope formation (map04382)

[Modules]
Histidine degradation, histidine => N-formiminoglutamate => glutamate (M00045)

[Diseases]
Histidinemia (H00171)

[Functional classification]
Enzymes > 4. Lyases > 4.3  Carbon-nitrogen lyases > 4.3.1  Ammonia-lyases > 4.3.1.3  histidine ammonia-lyase

[Genes in model organisms]
Homo sapiens (human): HAL
Mus musculus (house mouse): Hal
Caenorhabditis elegans (nematode): haly-1
Bacillus subtilis subsp. subtilis 168: hutH
Rattus norvegicus (rat): Hal
Danio rerio (zebrafish): hal
Pseudomonas aeruginosa PAO1: PA5093, hutH

[Cross-references]
COG: COG2986
GO: 0004397

[References]
Consevage MW and Phillips AT. Sequence analysis of the hutH gene encoding histidine ammonia-lyase in Pseudomonas putida. J Bacteriol 172:2224-9 (1990) PMID:2332400
